Protein complexes predicted from mass spectrometry experiments, hu.MAP 3.0, confidence level 5 of 6 (1 is the highest)
Organism: Homo sapiens

Complex 10634.1: Q96L11, KLHL11, ACSL6
Complex 10635.1: RP2, EPHA8, EFNA5
Complex 10636.1: RTN4RL2, ETNPPL, CHST12, LIPG
Complex 10637.1: PRAMEF10, PRAMEF17, AMBRA1
Complex 10638.1: ICOSLG, CD200, CLCN3, CLCN4, CLCN5, TMEM9
Complex 10639.1: XRCC5, WRN, C6orf136, PAXX
Complex 10640.1: UBC, RHOT2, RHOT1
Complex 10641.1: FOXC1, INTS11, INTS3, INTS5, INTS1, INTS12, INTS4, INTS2, INTS9, INTS7, INTS6
Complex 10642.1: UNG, CAMK2B, CAMK2G, CAMK2D, SNRK, CAMK2A
Complex 10643.1: YLPM1, RBM6, RBM3, SAFB2, ZNF638, SAFB, CCDC70, RBM12B, PPHLN1, RBMXL1, NCOA5, SLTM, KLF13
Complex 10644.1: P16619, MDK, NAF1
Complex 10645.1: ADCY9, APOF, PRUNE1, PIANP, GALNT4
Complex 10646.1: CHRM3, ATP1A4, IZUMO1
Complex 10647.1: ZNF821, ZNF423, MBD3L2
Complex 10648.1: ABCA8, ABCA6, ABCA10
Complex 10649.1: DCDC2B, CDHR4, ZBBX, FAT3
Complex 10650.1: KMT2D, SETD1A, KDM6A, HCFC1, ATN1, WDR5, KMT2A, NCOA6, RBBP5, ZNF318, KMT2C, BOD1L1, BOD1, DPY30, CXXC1, ASH2L, KMT2B, SETD1B, HCFC2
Complex 10651.1: ZNF284, ZNF225, ZNF221
Complex 10652.1: COL1A1, COL3A1, COL1A2, UBXN11, CBLL2, KLF15
Complex 10653.1: PER2, PER1, CSNK1A1, CSNK1D, CSNK1E, PER3, GAPVD1, CRY1, LONRF2, FAM110C, CRY2, ZNF618, SNX22, DBNDD1, STOX2, FBXL3, SNX24
Complex 10654.1: METAP2, AMPD2, TC2N, GPBP1L1
Complex 10655.1: RAB2A, GARIN1A, RAB2B
Complex 10656.1: KLHL33, PEX7, TXNDC9, PDCD5, PFDN1, TCP1, CCT6A, CCT5, CCT3, CCT8, CCT4, TUBA1B, IGBP1, CCT2, CSTF1, PDCL, DCAF12, RFWD3, WDR86, TRIM74, KLHDC8A, FBXW8, PDCL2, ACTRT1, CCT6B, PEX13, SLC35C1, DCAF5, DNAAF10, CCT7, MLST8, ACTRT3, PDCL3, DCAF13, DTL, TUBD1
Complex 10657.1: AKT1, AKT2, ABHD15, AKT3
Complex 10658.1: SYN1, GPM6A, STX1B, VSNL1, GPM6B, CRMP1
Complex 10659.1: HNRNPDL, HNRNPR, SYNCRIP, KHDRBS3, HNRNPA1, HNRNPL, HNRNPA2B1, HNRNPH3, RBMX, HNRNPA3, HNRNPK, KHDRBS1, ILF3, HNRNPA0, TNK1, HNRNPD, SAFB2, SAFB, ELAVL1, HNRNPA1L2, ZNF326, RBMXL1, RBM14, HNRNPAB, HNRNPUL1, FAM120A, APOBEC3B, RALY
Complex 10660.1: USP9Y, ZNF253, MTX2, IMMT, MTX3, FAXC, NIPBL, PGBD2, APOOL, CRACR2B, CARD19, TRAK1, SAMM50
Complex 10661.1: STIM1, TMEM87A, METTL6, CERS4
Complex 10662.1: SAPCD1, LRRC56, RANGRF, ARHGAP23
Complex 10663.1: TOP3B, FXR1, FMR1, TDRD3
Complex 10664.1: LRRN2, CASP3, CASP7, XIAP, MORN3, LRIG3
Complex 10665.1: DNAJA2, EML2, TUBB4A, TUBB, FAS, CAD, DNAJA1, ARL2, RPS27, GALK1, IRAK1, MSH6, HK2, TUBA1B, TUBA4A, TUBB4B, CDC42EP1, NME3, TUBB3, IQGAP2, TUBB2A, CAPS, TUBB8, EML6, NFXL1, TUBA1A, TTC5, TCP11L2, NUBPL, TUBA1C, SDF4, ZNG1A, PELO, TBCD, TUBB6, TUBB2B, TUBA4B, TCP11L1, SUCLA2, GGT7, SAMHD1, NUBP2
Complex 10666.1: SFPQ, EWSR1, NONO, PSPC1, IFI27L1, ORC6
Complex 10667.1: TGM5, ALDH3A1, HSPE1, FABP5, MOGAT3
Complex 10668.1: CDH16, IL6R, FANCC, FAAP100, FANCB, GRK7, FANCL
Complex 10669.1: TNRC6A, AGO3, AGO2, AGO1, TNRC6B
Complex 10670.1: VWA5A, KIF12, CREBZF, TXNL4B
Complex 10671.1: TRIM16, CD46, Q309B1, CCDC158, USP38
Complex 10672.1: MEIS1, MEIS2, PBX1, PBX2, PBX3, PKNOX1, MAB21L1, FAM222A, PKNOX2, MEIS3, PBX4
Complex 10673.1: RALA, APEX1, MAP4, DAPK1, CALD1, TJP1, PICALM, CTTN, MYLK, UBAP2, EFHD2, CORO1B, API5, TJP2
